Olfr1272 (MGI:MGI:3031106)
Organism: Mus musculus
Type: Gene Ontology causal activity model

Annotated activities:
- Or4b1b acts causally upstream of or within sensory perception of smell [sequence alignment: PMID 14611657]
- Or4b1b acts causally upstream of or within G protein-coupled receptor signaling pathway [sequence alignment: PMID 14611657]
- Or4b1b has olfactory receptor activity [sequence alignment: PMID 14611657]
Other statements:
- Or4b1b (located in membrane) [sequence alignment: PMID 14611657]